A drug

[Properties]
* Formula: C22H13FN2O5
* Exact mass: 404.0809
* Mol weight: 404.35

[Efficacy]
* Antineoplastic, Glycogen synthase kinase-3 beta inhibitor

[Targets]
* GSK3B

[Pathways of the targets]
* Chemokine signaling pathway (hsa04062)
* Cell cycle (hsa04110)
* Insulin signaling pathway (hsa04910)
* Pathways in cancer (hsa05200)

The drug described above: Elraglusib (USAN)
KEGG drug D12304

[Classification]
* Target-based classification of drugs > Protein kinases > Serine/threonine kinases > CMGC group > GSK3B

[Cross-references]
* CAS: 1034895-42-5
* PubChem: 497620717
